sos2 (ZFIN:ZDB-GENE-090319-5)
GO-CAM causal activity model. Organism: Danio rerio.

Annotated activities:
- sos2 acts causally upstream of or within pronephros development [PMID 27920155]